Regulon: T-box(Arg) regulon
Species: Bacillus halodurans C-125
Database: RegPrecise 3
Biological process: Amino acid metabolism
Effector: Arg-tRNA
Regulator family: RF00230
Regulog: T-box(Arg) - Bacillales
Regulator type: RNA regulatory element
Size: 1 genes in 1 operons
Method: comparative genomics reconstruction; positions are relative to the first gene's start codon

Regulated operons:
Operon argS
  Element: GAACGTTAAAGATTG... at -255 (score 114.7)
  argS (BH0834): Arginyl-tRNA synthetase (EC 6.1.1.19)
